LINC00626 (Homo sapiens): relations recorded in Comparative Toxicogenomics Database

LINC00626 is affected by benzo[a]pyrene [PMID 27901495]; entinostat [PMID 27188386]; propofol [PMID 35238236].